MNXR202132: reaction in the MetaNetX namespace

Reaction: UDP-N-acetyl-alpha-D-glucosamine (MNXM1104529) [side 1] + UDP-alpha-D-galactose (MNXM1104754) [side 2] = UDP-N-acetyl-alpha-D-glucosamine (MNXM1104529) [side 2] + UDP-alpha-D-galactose (MNXM1104754) [side 1]
Mass and charge balanced. Transport between compartments.
Compounds:
- UDP-N-acetyl-alpha-D-glucosamine (MNXM1104529; chebi:57705), C17H25N3O17P2, charge -2, SMILES CC(=O)N[C@H]1[C@@H](OP(=O)([O-])OP(=O)([O-])OC[C@H]2O[C@@H](N3C=CC(=O)NC3=O)[C@H](O)[C@@H]2O)O[C@H](CO)[C@@H](O)[C@@H]1O
- UDP-alpha-D-galactose (MNXM1104754; chebi:66914), C15H22N2O17P2, charge -2, SMILES O=C1C=CN([C@@H]2O[C@H](COP(=O)([O-])OP(=O)([O-])O[C@H]3O[C@H](CO)[C@H](O)[C@H](O)[C@H]3O)[C@@H](O)[C@H]2O)C(=O)N1

The same reaction in each source database:
- Rhea 74611: UDP-N-acetyl-alpha-D-glucosamine(out) + UDP-alpha-D-galactose(in) = UDP-N-acetyl-alpha-D-glucosamine(in) + UDP-alpha-D-galactose(out)
